Data on one enzyme class from the literature (BRENDA)
Reaction: ArCH2NH2 + H2O + 2 azurin = ArCHO + NH3 + 2 reduced azurin

Cuskey, S.M.; Peccoraro, V.; Olsen, R.H. Initial catabolism of aromatic biogenic amines by Pseudomonas aeruginosa PAO: pathway description, mapping of mutations, and cloning of essential genes (1987), J. Bacteriol., 169, 2398-2404.
Organisms: Pseudomonas aeruginosa
Natural substrates and products: aromatic amines + acceptor + H2O -> ? + reduced acceptor + NH3 (catabolism)
Substrates and products: slow reaction with aromatic amines; tyramine + acceptor + H2O -> 4-hydroxyphenylacetaldehyde + NH3 + reduced acceptor
Localisation: membrane
Cloning: cloning of portions of PAO 1 chromosome with genes coding for enzymes of catabolic pathway of aromatic biogenic amines

Nozaki, M. Aromatic amine dehydrogenase from Alcaligenes faecalis (1987), Methods Enzymol., 142, 650-655.
Organisms: Alcaligenes faecalis, Alcaligenes faecalis IFO 14479
Substrates and products: dopamine + acceptor + H2O -> 4-(2-oxoethyl)-1,2-benzenediol + NH3 + reduced acceptor [Alcaligenes faecalis, Alcaligenes faecalis IFO 14479]; slow reaction with aromatic amines [Alcaligenes faecalis, Alcaligenes faecalis IFO 14479]; serotonin + acceptor + H2O -> 3-(2-oxoethyl)-1H-indol-5-ol + NH3 + reduced acceptor [Alcaligenes faecalis, Alcaligenes faecalis IFO 14479]; tryptamine + acceptor + H2O -> 1H-indole-3-acetaldehyde + NH3 + reduced acceptor [Alcaligenes faecalis, Alcaligenes faecalis IFO 14479]; tyramine + acceptor + H2O -> 4-hydroxyphenylacetaldehyde + NH3 + reduced acceptor [Alcaligenes faecalis, Alcaligenes faecalis IFO 14479]
Cofactors: probably chromophore with quinone structure [Alcaligenes faecalis]
Inhibitors (-): hydroxylamine [Alcaligenes faecalis]; phenylhydrazine [Alcaligenes faecalis]; Semicarbazide [Alcaligenes faecalis]
Specific activity: 9.11 µmol/min/mg (after purification) [Alcaligenes faecalis]
Subunits: tetramer (alpha2beta2, 2 * 46000 + 2 * 8000, high speed gel filtration in 6 M guanidine hydrochloride) [Alcaligenes faecalis]
Molecular weight: 8000 Da (alpha2beta2, 2 * 46000 + 2 * 8000, high speed gel filtration in 6 M guanidine hydrochloride) [Alcaligenes faecalis]; 46000 Da (alpha2beta2, 2 * 46000 + 2 * 8000, high speed gel filtration in 6 M guanidine hydrochloride) [Alcaligenes faecalis]; 103000 Da (sedimentation equilibrium) [Alcaligenes faecalis]
Temperature optimum: 25 °C (assay at) [Alcaligenes faecalis]

Iwaki, M.; Yagi, T.; Horiike, K.; Saeki, Y.; Ushijima, T.; Nozaki, M. Crystallization and properties of aromatic amine dehydrogenase from Pseudomonas sp (1983), Arch. Biochem. Biophys., 220, 253-262.
Organisms: Pseudomonas sp.
Substrates and products: 2-phenylethylamine + H2O + 2,6-dichlorophenolindophenol <=> phenylacetaldehyde + NH3 + reduced 2,6-dichlorophenolindophenol; dopamine + acceptor + H2O -> 4-(2-oxoethyl)-1,2-benzenediol + NH3 + reduced acceptor; long-chain aliphatic amines, phenazine methosulfate is the only effective electron acceptor; not: methylamine, ethylamine, polyamines; slow reaction with aromatic amines; n-hexylamine + acceptor + H2O -> hexanal + NH3 + reduced acceptor; n-octylamine + acceptor + H2O -> octanal + NH3 + reduced acceptor; phenazine methosulfate + H2O + 2,6-dichlorophenol indophenol -> ? + NH3 + reduced 2,6-dichlorophenol indophenol; serotonin + acceptor + H2O -> 3-(2-oxoethyl)-1H-indol-5-ol + NH3 + reduced acceptor; tryptamine + acceptor + H2O -> 1H-indole-3-acetaldehyde + NH3 + reduced acceptor; tyramine + acceptor + H2O -> 4-hydroxyphenylacetaldehyde + NH3 + reduced acceptor
Metals and ions: copper (metal content: 0.1 mol per mol of enzyme); Iron (metal content: 0.6 mol per mol of enzyme)
Inhibitors (-): beta-phenylethylamine (substrate inhibition); hydroxylamine; phenylhydrazine; Semicarbazide; tryptamine (substrate inhibition); tyramine (substrate inhibition)
KM: 0.0012 mM for tyramine; 0.0045 mM for 2-Phenylethylamine; 0.0092 mM for tryptamine; 0.11 mM for phenazine methosulfate
Specific activity: 9.11 µmol/min/mg (after purification)
Subunits: tetramer (alpha2beta2, 2 * 46000 + 2 * 8000, SDS-PAGE)
Molecular weight: 8000 Da (alpha2beta2, 2 * 46000 + 2 * 8000, SDS-PAGE); 46000 Da (alpha2beta2, 2 * 46000 + 2 * 8000, SDS-PAGE); 103000 Da (sedimentation equilibrium)
pH optimum: 7.5 (tyramine, beta-phenylethylamine); 8 (serotonin, tryptamine)
pH range: 5.5-9.5 (5.5: about 25% of activity maximum, 9.5: about 10% of activity maximum)

Govindaraj, S.; Eisenstein, E.; Jones, L.H.; Sanders-Loehr, J.; Chistoserdov, A.Y.; Davidson, V.L.; Edwards, S.L. Aromatic amine dehydrogenase, a second tryptophan tryptophylquinone enzyme (1994), J. Bacteriol., 176, 2922-2929.
Organisms: Alcaligenes faecalis, Alcaligenes faecalis IFO 14479
Substrates and products: phenazine ethosulfate + H2O + 2,6-dichlorophenol indophenol -> ? + NH3 + reduced 2,6-dichlorophenol indophenol [Alcaligenes faecalis, Alcaligenes faecalis IFO 14479]; phenazine methosulfate + H2O + 2,6-dichlorophenol indophenol -> ? + NH3 + reduced 2,6-dichlorophenol indophenol [Alcaligenes faecalis, Alcaligenes faecalis IFO 14479]; tyramine + acceptor + H2O -> 4-hydroxyphenylacetaldehyde + NH3 + reduced acceptor (electron acceptor: phenazine methosulfate or phenazine ethosulfate) [Alcaligenes faecalis, Alcaligenes faecalis IFO 14479]
Cofactors: tryptophan tryptophylquinone [Alcaligenes faecalis]
Inhibitors (-): aminoguanidine [Alcaligenes faecalis]; hydrazine [Alcaligenes faecalis]; hydroxylamine [Alcaligenes faecalis]; Iproniazid [Alcaligenes faecalis]; isoniazid [Alcaligenes faecalis]; phenylhydrazine [Alcaligenes faecalis]; Semicarbazide [Alcaligenes faecalis]; tyramine (substrate inhibition) [Alcaligenes faecalis]
Ki: 0.0084 mM for isoniazid [Alcaligenes faecalis]; 0.186 mM for Iproniazid [Alcaligenes faecalis]; 1.08 mM for tyramine (substrate inhibition) [Alcaligenes faecalis]
KM: 0.0054 mM for tyramine [Alcaligenes faecalis]; 0.25 mM for phenazine methosulfate [Alcaligenes faecalis]; 0.45 mM for phenazine ethosulfate [Alcaligenes faecalis]
Specific activity: 0.39 µmol/min/mg (cell extract from cells grown in beta-phenylethylamine) [Alcaligenes faecalis]; 14.3 µmol/min/mg (after purification) [Alcaligenes faecalis]
Subunits: tetramer (alpha2beta2, 2 * 39000 + 2 * 18000, SDS-PAGE) [Alcaligenes faecalis]
Molecular weight: 18000 Da (alpha2beta2, 2 * 39000 + 2 * 18000, SDS-PAGE) [Alcaligenes faecalis]; 39000 Da (alpha2beta2, 2 * 39000 + 2 * 18000, SDS-PAGE) [Alcaligenes faecalis]; 108900 Da (sedimentation equilibrium) [Alcaligenes faecalis]; 114000 Da (estimated from subunit molecular weights) [Alcaligenes faecalis]
Thermal stability: 20-60 °C (full activity after incubation for 20 min) [Alcaligenes faecalis]
Stability: stable against guanidine hydrochloride up to 2 M [Alcaligenes faecalis]

Hyun, Y.L.; Davidson, V.L. Electron transfer reactions between aromatic amine dehydrogenase and azurin (1995), Biochemistry, 34, 12249-12254.
Organisms: Alcaligenes faecalis, Alcaligenes faecalis IFO 14479
Natural substrates and products: aromatic amines + acceptor + H2O -> ? + reduced acceptor + NH3 (physiological acceptor: azurin, not amicyanin) [Alcaligenes faecalis, Alcaligenes faecalis IFO 14479]
Substrates and products: ArCH2NH2 + H2O + 2 azurin -> ArCHO + NH3 + 2 reduced azurin [Alcaligenes faecalis, Alcaligenes faecalis IFO 14479]; tyramine + acceptor + H2O -> 4-hydroxyphenylacetaldehyde + NH3 + reduced acceptor (electron acceptor: azurin) [Alcaligenes faecalis, Alcaligenes faecalis IFO 14479]
Cofactors: tryptophan tryptophylquinone [Alcaligenes faecalis]
KM: 0.044 mM for azurin (in 0.25 M potassium phosphate buffer) [Alcaligenes faecalis]; 0.137 mM for azurin (in 0.01 M potassium phosphate buffer) [Alcaligenes faecalis]
kcat: 64 s-1 for azurin (in 0.01 M potassium phosphate buffer) [Alcaligenes faecalis]; 91 s-1 for azurin (in 0.25 M potassium phosphate buffer) [Alcaligenes faecalis]

Hyun, Y.L.; Davidson, V.L. Unusually large isotope effect for the reaction of aromatic amine dehydrogenase. A common feature of quinoproteins? (1995), Biochim. Biophys. Acta, 1251, 198-200.
Organisms: Alcaligenes faecalis, Alcaligenes faecalis IFO 14479
Substrates and products: dopamine + acceptor + H2O -> 4-(2-oxoethyl)-1,2-benzenediol + NH3 + reduced acceptor [Alcaligenes faecalis, Alcaligenes faecalis IFO 14479]
KM: 0.13 mM for dopamine [Alcaligenes faecalis]; 0.292 mM for dopamine [Alcaligenes faecalis]
kcat: 9.1 s-1 for dopamine [Alcaligenes faecalis]; 27.1 s-1 for dopamine [Alcaligenes faecalis]

Hyun, Y.L.; Zhu, Z.; Davidson, V.L. Gated and ungated electron transfer reactions from aromatic amine dehydrogenase to azurin (1999), J. Biol. Chem., 274, 29081-29086.
Organisms: Alcaligenes faecalis, Alcaligenes faecalis IFO 14479
Natural substrates and products: aromatic amines + acceptor + H2O -> ? + reduced acceptor + NH3 (physiological acceptor: azurin, not amicyanin) [Alcaligenes faecalis, Alcaligenes faecalis IFO 14479]
Substrates and products: tyramine + acceptor + H2O -> 4-hydroxyphenylacetaldehyde + NH3 + reduced acceptor (electron acceptor: azurin) [Alcaligenes faecalis, Alcaligenes faecalis IFO 14479]
Cofactors: tryptophan tryptophylquinone [Alcaligenes faecalis]

Chistoserdov, A.Y. Cloning, sequencing and mutagenesis of the genes for aromatic amine dehydrogenase from Alcaligenes faecalis and evolution of amine dehydrogenases (2001), Microbiology, 147, 2195-2202.
Organisms: Achromobacter xylosoxidans, Alcaligenes faecalis
Substrates and products: beta-phenylethylamine + acceptor + H2O -> ? + NH3 + reduced acceptor [Alcaligenes faecalis]
Specific activity: 87 µmol/min/mg [Achromobacter xylosoxidans]; 95 µmol/min/mg [Alcaligenes faecalis]
Localisation: periplasm [Alcaligenes faecalis]
Subunits: tetramer (alpha2beta2, 2 * 38222 + 2 * 19652, calculated from DNA sequence) [Alcaligenes faecalis]
Molecular weight: 19652 Da (alpha2beta2, 2 * 38222 + 2 * 19652, calculated from DNA sequence) [Alcaligenes faecalis]; 38222 Da (alpha2beta2, 2 * 38222 + 2 * 19652, calculated from DNA sequence) [Alcaligenes faecalis]

Kondo, T.; Kondo, E.; Maki, H.; Yasumoto, K.; Takagi, K.; Kano, K.; Ikeda, T. Purification and characterization of aromatic amine dehydrogenase from Alcaligenes xylosoxidans (2004), Biosci. Biotechnol. Biochem., 68, 1921-1928.
Organisms: Achromobacter xylosoxidans, Achromobacter xylosoxidans IFO13495
Reaction and mechanism: ArCH2NH2 + H2O + 2 azurin = ArCHO + NH3 + 2 reduced azurin (ping-pong mechanism) [Achromobacter xylosoxidans]
Natural substrates and products: beta-phenylethylamine + H2O + 2,6-dichlorophenol indophenol -> phenylacetaldehyde + NH3 + reduced 2,6-dichlorophenol indophenol [Achromobacter xylosoxidans, Achromobacter xylosoxidans IFO13495]
Substrates and products: 1,3-diaminopropane + H2O + 2,6-dichlorophenol indophenol -> ? + NH3 + reduced 2,6-dichlorophenol indophenol [Achromobacter xylosoxidans, Achromobacter xylosoxidans IFO13495]; 1,6-diaminohexane + H2O + 2,6-dichlorophenol indophenol -> ? + NH3 + reduced 2,6-dichlorophenol indophenol [Achromobacter xylosoxidans, Achromobacter xylosoxidans IFO13495]; butylamine + H2O + 2,6-dichlorophenol indophenol -> butanal + NH3 + reduced 2,6-dichlorophenol indophenol [Achromobacter xylosoxidans, Achromobacter xylosoxidans IFO13495]; cadaverine + H2O + 2,6-dichlorophenol indophenol -> ? + NH3 + reduced 2,6-dichlorophenol indophenol [Achromobacter xylosoxidans]; dopamine + H2O + 2,6-dichlorophenol indophenol -> (3,4-dihydroxyphenyl)acetaldehyde + NH3 + reduced 2,6-dichlorophenol indophenol [Achromobacter xylosoxidans]; hexylamine + H2O + 2,6-dichlorophenol indophenol -> hexanal + NH3 + reduced 2,6-dichlorophenol indophenol [Achromobacter xylosoxidans]; histamine + H2O + 2,6-dichlorophenol indophenol -> 1H-imidazol-4-ylacetaldehyde + NH3 + reduced 2,6-dichlorophenol indophenol (high activity at substrate concentration 1 mM) [Achromobacter xylosoxidans]; substrate specificity, overview, no activity with methylamine, dimethylamine, and trimethylamine [Achromobacter xylosoxidans, Achromobacter xylosoxidans IFO13495]; pentylamine + H2O + 2,6-dichlorophenol indophenol -> pentanal + NH3 + reduced 2,6-dichlorophenol indophenol [Achromobacter xylosoxidans]; phenazine methosulfate + H2O + 2,6-dichlorophenol indophenol -> ? + NH3 + reduced 2,6-dichlorophenol indophenol [Achromobacter xylosoxidans]; propylamine + H2O + 2,6-dichlorophenol indophenol -> propanal + NH3 + reduced 2,6-dichlorophenol indophenol (low activity) [Achromobacter xylosoxidans]; putrescine + H2O + 2,6-dichlorophenol indophenol -> 4-aminobutanal + NH3 + reduced 2,6-dichlorophenol indophenol [Achromobacter xylosoxidans]; serotonin + H2O + 2,6-dichlorophenol indophenol -> 6-hydroxy-4H-indol-3-yl-acetaldehyde + NH3 + reduced 2,6-dichlorophenol indophenol [Achromobacter xylosoxidans]; spermidine + H2O + 2,6-dichlorophenol indophenol -> ? + NH3 + reduced 2,6-dichlorophenol indophenol (low activity) [Achromobacter xylosoxidans]; spermine + H2O + 2,6-dichlorophenol indophenol -> ? + NH3 + reduced 2,6-dichlorophenol indophenol (low activity) [Achromobacter xylosoxidans]; tryptamine + H2O + 2,6-dichlorophenol indophenol -> 4H-indol-3-yl-acetaldehyde + NH3 + reduced 2,6-dichlorophenol indophenol [Achromobacter xylosoxidans]; tyramine + H2O + 2,6-dichlorophenol indophenol -> 4-hydroxyphenylacetaldehyde + NH3 + reduced 2,6-dichlorophenol indophenol (best substrate) [Achromobacter xylosoxidans]
Cofactors: tryptophan tryptophylquinone [Achromobacter xylosoxidans]
Inhibitors (-): 8-hydroxyquinoline (33% inhibition at 1 mM) [Achromobacter xylosoxidans]; beta-phenylethylamine (substrate inhibition at higher concentrations) [Achromobacter xylosoxidans]; dopamine (substrate inhibition at higher concentrations) [Achromobacter xylosoxidans]; EDTA (13% inhibition at 1 mM) [Achromobacter xylosoxidans]; histamine (weak substrate inhibition above 1 mM) [Achromobacter xylosoxidans]; hydrazine (complete inhibition at 0.1 mM) [Achromobacter xylosoxidans]; hydroxylamine (99% inhibition at 1 mM) [Achromobacter xylosoxidans]; iodoacetamide (28% inhibition at 1 mM) [Achromobacter xylosoxidans]; monoiodoacetate (15% inhibition at 1 mM) [Achromobacter xylosoxidans]; NaN3 (30% inhibition at 1 mM) [Achromobacter xylosoxidans]; o-phenanthroline (17% inhibition at 1 mM) [Achromobacter xylosoxidans]; Semicarbazide (97% inhibition at 1 mM) [Achromobacter xylosoxidans]; serotonin (substrate inhibition at higher concentrations) [Achromobacter xylosoxidans]; tryptamine (substrate inhibition at higher concentrations) [Achromobacter xylosoxidans]; tyramine (substrate inhibition at higher concentrations) [Achromobacter xylosoxidans]
KM: 0.0018 mM for beta-phenylethylamine (pH 7.5, 30°C) [Achromobacter xylosoxidans]; 0.0069 mM for tyramine (pH 7.5, 30°C) [Achromobacter xylosoxidans]; 0.048 mM for phenazine methosulfate (pH 7.5, 30°C) [Achromobacter xylosoxidans]; 0.171 mM for histamine (pH 7.5, 30°C) [Achromobacter xylosoxidans]
Specific activity: 7.05 µmol/min/mg (purified enzyme) [Achromobacter xylosoxidans]
Source tissue: culture condition:beta-phenylethylamine-grown cell [Achromobacter xylosoxidans]
Subunits: tetramer (2 * 42300, alpha-subunit, + 2 * 15200, beta-subunit, SDS-PAGE) [Achromobacter xylosoxidans]
Molecular weight: 15200 Da (2 * 42300, alpha-subunit, + 2 * 15200, beta-subunit, SDS-PAGE) [Achromobacter xylosoxidans]; 42300 Da (2 * 42300, alpha-subunit, + 2 * 15200, beta-subunit, SDS-PAGE) [Achromobacter xylosoxidans]; 95500 Da (gel filtration) [Achromobacter xylosoxidans]
pH optimum: 8 [Achromobacter xylosoxidans]
Temperature optimum: 70 °C [Achromobacter xylosoxidans]
Temperature range: 20-80 °C [Achromobacter xylosoxidans]
pH stability: 5-12 [Achromobacter xylosoxidans]
Thermal stability: 70 °C (40 min, stable, no loss of activity) [Achromobacter xylosoxidans]; 80 °C (10 min, loss of 20% activity) [Achromobacter xylosoxidans]; 100 °C (10 min, inactivation) [Achromobacter xylosoxidans]
Storage: 4°C, purified enzyme, phosphate buffer, pH 7.0, stable for at least 1 month [Achromobacter xylosoxidans]
Purification: 61fold to homogeneity, multistep procedure [Achromobacter xylosoxidans]

Sukumar, N.; Chen, Z.W.; Ferrari, D.; Merli, A.; Rossi, G.L.; Bellamy, H.D.; Chistoserdov, A.; Davidson, V.L.; Mathews, F.S. Crystal structure of an electron transfer complex between aromatic amine dehydrogenase and azurin from Alcaligenes faecalis (2006), Biochemistry, 45, 13500-13510.
Organisms: Alcaligenes faecalis
Crystal structure: electron transfer complex between aromatic amine dehydrogenase and azurin. The interface of the proteins is largely hydrophobic, covering 500 squareAngstrom, with one direct hydrogen bond linking them

Hothi, P.; Abu Khadra, K.; Combe, J.P.; Leys, D.; Scrutton, N.S. Tryptophan tryptophylquinone cofactor biogenesis in the aromatic amine dehydrogenase of Alcaligenes faecalis. Cofactor assembly and catalytic properties of recombinant enzyme expressed in Paracoccus denitrificans. [Erratum to document cited in CA144:14530] (2006), FEBS J., 273, 430.
Organisms: Alcaligenes faecalis
Reaction and mechanism: ArCH2NH2 + H2O + 2 azurin = ArCHO + NH3 + 2 reduced azurin (breakage of the substrate C-H bond occurs via quantum mechanical tunneling. In steady-state reactions with benzylamine, breakage of C-H bond is only partially rate-limiting)
Substrates and products: benzylamine + H2O + 2,6-dichlorophenol -> ? + NH3 + reduced 2,6-dichlorophenol indophenol (analysis of limiting rate constants); phenazine ethosulfate + H2O + 2,6-dichlorophenol indophenol -> ? + NH3 + reduced 2,6-dichlorophenol indophenol
KM: analysis of limiting rate constants of reaction with benzylamine and deuterated benzylamine at different pH values; 6.7 mM for benzylamine (pH 7.5, 25°C, native enzyme); 9.9 mM for benzylamine (pH 7.5, 25°C, recombinant enzyme)
kcat: 1.02 s-1 for benzylamine (pH 7.5, 25°C, recombinant enzyme); 1.14 s-1 for benzylamine (pH 7.5, 25°C, native enzyme)
Specific activity: 30.8 µmol/min/mg (pH 7.5, 25°C)
Purification: recombinant enzyme, expression in Paracoccus denitrificans

Roujeinikova, A.; Scrutton, N.S.; Leys, D. Atomic level insight into the oxidative half-reaction of aromatic amine dehydrogenase (2006), J. Biol. Chem., 281, 40264-40272.
Organisms: Alcaligenes faecalis
Reaction and mechanism: ArCH2NH2 + H2O + 2 azurin = ArCHO + NH3 + 2 reduced azurin (mechanism. In presence of substrate a covalent N-semiquinone substrate adduct is observed. Tryptophan tryptophylquinone redox state influences interprotein electron transfer)
Crystal structure: structure of the O-quinol, N-quinol, and N-semiquinone forms of enzyme

Massgrau, L.; Roujeinikova, A.; Johannissen, L.O.; Hothi, P.; Basran, J.; Ranaghan, K.E.; Mulholland, A.J.; Sutcliffe, M.J.; Scrutton, N.S.; Leys, D. Atomic description of an enzyme reaction dominated by proton tunneling. (2006), Science, 312, 237-241.
Organisms: Alcaligenes faecalis
Reaction and mechanism: ArCH2NH2 + H2O + 2 azurin = ArCHO + NH3 + 2 reduced azurin (proton transfer occurs predominantly to oxygen O2 of D128 in beta subunit in a reaction dominated by tunneling over 0.6 Angstroms. Tunneling is promoted by a short-range motion modulating proton-acceptor distance and no long-range coupled motion is required)

Hothi, P.; Roujeinikova, A.; Khadra, K.A.; Lee, M.; Cullis, P.; Leys, D.; Scrutton, N.S. Isotope effects reveal that para-substituted benzylamines are poor reactivity probes of the quinoprotein mechanism for aromatic amine dehydrogenase (2007), Biochemistry, 46, 9250-9259.
Organisms: Alcaligenes faecalis, Alcaligenes faecalis IFO 14479
Substrates and products: para-substituted benzylamines like 4-methylbenzylamine, 4-nitrobenzylamine, 4-methoxybenzylamine, 4-fluorobenzylamine, 4-chlorobenzylamine, and 4-bromobenzylamine are poor reactivity probes for AADH [Alcaligenes faecalis, Alcaligenes faecalis IFO 14479]; phenylethylamine + acceptor + H2O -> phenylacetaldehyde + NH3 + reduced acceptor [Alcaligenes faecalis, Alcaligenes faecalis IFO 14479]
Cofactors: tryptophan tryptophylquinone (dependent) [Alcaligenes faecalis]
Source tissue: culture condition:phenylethylamine-grown cell [Alcaligenes faecalis]
Subunits: heterotetramer (x-ray crystallography) [Alcaligenes faecalis]

Hothi, P.; Lee, M.; Cullis, P.M.; Leys, D.; Scrutton, N.S. Catalysis by the isolated tryptophan tryptophylquinone-containing subunit of aromatic amine dehydrogenase is distinct from native enzyme and synthetic model compounds and allows further probing of TTQ mechanism (2008), Biochemistry, 47, 183-194.
Organisms: Alcaligenes faecalis, Alcaligenes faecalis IFO 14479
Substrates and products: benzylamine + acceptor + H2O -> benzaldehyde + NH3 + reduced acceptor [Alcaligenes faecalis, Alcaligenes faecalis IFO 14479]; methylamine + acceptor + H2O -> formaldehyde + NH3 + reduced acceptor [Alcaligenes faecalis, Alcaligenes faecalis IFO 14479]; phenylethylamine + acceptor + H2O -> phenylacetaldehyde + NH3 + reduced acceptor [Alcaligenes faecalis, Alcaligenes faecalis IFO 14479]; tryptamine + acceptor + H2O -> 1H-indole-3-acetaldehyde + NH3 + reduced acceptor [Alcaligenes faecalis, Alcaligenes faecalis IFO 14479]
Cofactors: tryptophan tryptophylquinone (dependent) [Alcaligenes faecalis]
Inhibitors (-): phenylhydrazine (0.02 mM) [Alcaligenes faecalis]
Source tissue: culture condition:phenylethylamine-grown cell [Alcaligenes faecalis]
Purification: Sephacryl S-200 gel filtration [Alcaligenes faecalis]

Roujeinikova, A.; Hothi, P.; Masgrau, L.; Sutcliffe, M.J.; Scrutton, N.S.; Leys, D. New insights into the reductive half-reaction mechanism of aromatic amine dehydrogenase revealed by reaction with carbinolamine substrates (2007), J. Biol. Chem., 282, 23766-23777.
Organisms: Alcaligenes faecalis, Alcaligenes faecalis IFO 14479
Substrates and products: aromatic amines + acceptor + H2O -> ? + reduced acceptor + NH3 (specific for phenylethylamines, but also reacts to a lesser extent with primary aliphatic amines) [Alcaligenes faecalis, Alcaligenes faecalis IFO 14479]; benzylamine + H2O + 2,6-dichlorophenol -> ? + NH3 + reduced 2,6-dichlorophenol indophenol [Alcaligenes faecalis, Alcaligenes faecalis IFO 14479]; beta-phenylethylamine + H2O + 2,6-dichlorophenolindophenol -> phenylacetaldehyde + NH3 + reduced 2,6-dichlorophenolindophenol [Alcaligenes faecalis, Alcaligenes faecalis IFO 14479]; tyramine + H2O + 2,6-dichlorophenol indophenol -> 4-hydroxyphenylacetaldehyde + NH3 + reduced 2,6-dichlorophenol indophenol [Alcaligenes faecalis, Alcaligenes faecalis IFO 14479]
Cofactors: tryptophan tryptophylquinone (two molecules per enzyme, tryptophan tryptophylquinone reduction is about 80 times more rapid with tryptamine compared to beta-phenylethylamine) [Alcaligenes faecalis]
Subunits: heterotetramer (2 * 40000 + 2 * 12000) [Alcaligenes faecalis]
Molecular weight: 12000 Da (2 * 40000 + 2 * 12000) [Alcaligenes faecalis]; 40000 Da (2 * 40000 + 2 * 12000) [Alcaligenes faecalis]

Adachi, O.; Kubota, T.; Hacisalihoglu, A.; Toyama, H.; Shinagawa, E.; Duine, J.; Matsushita, K. Characterization of quinohemoprotein amine dehydrogenase from Pseudomonas putida (1998), Biosci. Biotechnol. Biochem., 62, 469-478.
Organisms: Pseudomonas putida, Pseudomonas putida IFO 15366
Substrates and products: n-amylamine + H2O + 2 blue protein -> ? + NH3 + 2 blue protein [Pseudomonas putida, Pseudomonas putida IFO 15366]; n-butylamine + H2O + 2 blue protein -> butanal + NH3 + 2 blue protein [Pseudomonas putida, Pseudomonas putida IFO 15366]; propylamine + H2O + 2 blue protein -> propanal + NH3 + 2 blue protein (the azurin-like blue protein is reduced specifically during AMDH reaction. The amine oxidation system can be reconstituted using AMDH, blue protein, and the cytoplasmic membranes of the organism) [Pseudomonas putida, Pseudomonas putida IFO 15366]
Cofactors: heme c (two mol of heme per mole of AMDH, 60 kDa subunit carries heme c. Typical absorption stectrum shows maxima at 554, 522, 420, and 320 nm in the reduced state and one peak at 410 nm, a shoulder at 350 nm, and a braod hill at 530 nm in the oxidized form) [Pseudomonas putida]
Inhibitors (-): 2,4-Dinitrophenylhydrazine [Pseudomonas putida]; 4-nitrophenylhydrazine [Pseudomonas putida]; hydroxylamine [Pseudomonas putida]; Semicarbazide [Pseudomonas putida]
Specific activity: 13 µmol/min/mg (25°C, pH 8.0) [Pseudomonas putida]
Subunits: trimer (1 * 60000, 1 * 40000, 1 * 20000, SDS-PAGE) [Pseudomonas putida]
Molecular weight: 20000 Da (1 * 60000, 1 * 40000, 1 * 20000, SDS-PAGE) [Pseudomonas putida]; 40000 Da (1 * 60000, 1 * 40000, 1 * 20000, SDS-PAGE) [Pseudomonas putida]; 60000 Da (1 * 60000, 1 * 40000, 1 * 20000, SDS-PAGE) [Pseudomonas putida]; 120000 Da (gel filtration and sedimentation equilibrium analysis) [Pseudomonas putida]

Zhu, Z.; Sun, D.; Davidson, V.L. Localization of periplasmic redox proteins of Alcaligenes faecalis by a modified general method for fractionating gram-negative bacteria (1999), J. Bacteriol., 181, 6540-6542.
Organisms: Alcaligenes faecalis
Localisation: periplasm (during phenylethylamine-dependent growth, aromatic amine dehydrogenase, azurin, and a single cytochrome c are localized in the periplasm)

Edwards, S.L.; Davidson, V.L.; Hyun, Y.L.; Wingfield, P.T. Spectroscopic evidence for a common electron transfer pathway for two tryptophan tryptophylquinone enzymes (1995), J. Biol. Chem., 270, 4293-4298.
Organisms: Alcaligenes faecalis
Substrates and products: ArCH2NH2 + H2O + 2 azurin -> ArCHO + NH3 + 2 reduced azurin (azurin markedly facilitates electron transfer from the enzyme to each cytochrome tested. AADH and azurin may form an electron transfer complex with a c-type cytochrome)
Cofactors: tryptophan tryptophylquinone

Enzyme: EC 1.4.9.2: aralkylamine dehydrogenase (azurin).
Class: Oxidoreductases > Acting on the CH-NH2 group of donors > With a copper protein as acceptor
Synonyms: AADH, AauA, AauB, AMDH, aromatic amine dehydrogenase, dehydrogenase, arylamine, quinohemoprotein amine dehydrogenase, tyramine dehydrogenase
KEGG pathways: Biosynthesis of secondary metabolites; Isoquinoline alkaloid biosynthesis; Phenylalanine metabolism; Tyrosine metabolism
MetaCyc pathways: aromatic biogenic amine degradation (bacteria); dopamine degradation; phenylethylamine degradation II; salidroside biosynthesis
Cuskey 1987, Protein: PAO 1, inducible enzyme
Chistoserdov 2001, Protein: aauA (P84887), aauB (P84888) [Alcaligenes faecalis]
Chistoserdov 2001, Names used: AauA (small subunit polypeptide) [Alcaligenes faecalis]; AauB (large subunit polypeptide) [Alcaligenes faecalis]
Kondo 2004, Names used: AADH [Achromobacter xylosoxidans]; aromatic amine dehydrogenase [Achromobacter xylosoxidans]
Hothi 2006, Protein: expression in Paracoccus denitrificans
Hothi 2007, Names used: AADH [Alcaligenes faecalis]; aromatic amine dehydrogenase [Alcaligenes faecalis]
Hothi 2008, Names used: AADH [Alcaligenes faecalis]; aromatic amine dehydrogenase [Alcaligenes faecalis]
Roujeinikova 2007, Names used: AADH [Alcaligenes faecalis]; aromatic amine dehydrogenase [Alcaligenes faecalis]
Adachi 1998, Protein: qhnDH (P0A182) (catalytic subunit) [Pseudomonas putida, Pseudomonas putida IFO 15366]
Adachi 1998, Names used: AMDH [Pseudomonas putida]; quinohemoprotein amine dehydrogenase [Pseudomonas putida]
Edwards 1995, Names used: AADH